Organism: Homo sapiens

Steps (the source gives no order; links and order are inferred where one step's product is used by another):

1. Complex assembly
Reaction: decadron (tn) + TBP (NR3C1) → Dexamethasone/glucocorticoid receptor
Where:
  Dexamethasone/glucocorticoid receptor = complex of decadron (tn), TBP (NR3C1)
Leads to: step 2

2. Complex assembly
Reaction: 2 Dexamethasone/glucocorticoid receptor → Dexamethasone/glucocorticoid receptor/Dexamethasone/glucocorticoid receptor [cytoplasm]
Where:
  Dexamethasone/glucocorticoid receptor/Dexamethasone/glucocorticoid receptor = complex of 2 decadron (tn), 2 TBP (NR3C1)
Leads to: step 4, step 3

3. Gene expression
Product: MKP1 (DUSP1)
Activators (+): Dexamethasone/glucocorticoid receptor/Dexamethasone/glucocorticoid receptor [cytoplasm]
Leads to: step 9

4. Transport
Reaction: Dexamethasone/glucocorticoid receptor/Dexamethasone/glucocorticoid receptor [cytoplasm] → Dexamethasone/glucocorticoid receptor/Dexamethasone/glucocorticoid receptor [nucleus]

5.
Reaction: NTHI [extracellular region] + TLR2/MYD88 → NTHI/TLR2/MYD88
Where:
  TLR2/MYD88 = complex of MYD88, TLR2
  NTHI/TLR2/MYD88 = complex of NTHI, MYD88, TLR2
Leads to: step 6

6.
Reaction: TAK1 (MAP3K7) → TAK1 (MAP3K7) {active}
Enzyme or catalyst: NTHI/TLR2/MYD88
Leads to: step 7, step 10

7.
Reaction: MEK6 (MAP2K6) + MEK3 (MAP2K3) → MEK3 (MAP2K3) {active} + MEK6 (MAP2K6) {active}
Enzyme or catalyst: TAK1 (MAP3K7) {active}
Leads to: step 8

8.
Reaction: MAPK11 + p38 (MAPK14) → p38 (MAPK14) {active} + MAPK11 {active}
Enzyme or catalyst: MEK3 (MAP2K3) {active} | MEK6 (MAP2K6) {active}
Leads to: step 18, step 9, step 19, step 20

9.
Reaction: p38 (MAPK14) {active} + MAPK11 {active} → MAPK11 + p38 (MAPK14)
Enzyme or catalyst: MKP1 (DUSP1)
Leads to: step 8

10.
Reaction: NIK (MAP4K4) → NIK (MAP4K4) {active}
Enzyme or catalyst: TAK1 (MAP3K7) {active}
Leads to: step 11

11.
Reaction: IKKs → IKKs {active}
Enzyme or catalyst: NIK (MAP4K4) {active}
Where:
  IKKs = any of IKK-beta (IKBKB), IKK-alpha (CHUK), IKK3 (IKBKG)
  IKKs {active} = any of IKK-beta (IKBKB), IKK-alpha (CHUK), IKK3 (IKBKG)
Leads to: protein ubiquitination

12. Complex assembly
Reaction: TGF-beta [extracellular region] + TGF-beta-R1/TGF-beta-R2 [nucleus] → TGF-beta/TGF-beta-R1/TGF-beta-R2
Where:
  TGF-beta = any of TGF-beta2 (TGFB2), TGF-beta1 (TGFB1), TGF-beta3 (TGFB3)
  TGF-beta-R1/TGF-beta-R2 = complex of T-beta-R-II (TGFBR2), TGF-beta-RI (TGFBR1)
  TGF-beta/TGF-beta-R1/TGF-beta-R2 = complex of TGF-beta-RI (TGFBR1), TGF-beta, T-beta-R-II (TGFBR2)
Leads to: step 13

13.
Reaction: SMAD3 → SMAD3 {active}
Enzyme or catalyst: TGF-beta/TGF-beta-R1/TGF-beta-R2
Leads to: step 14

14. Complex assembly
Reaction: SMAD3 {active} + SMAD4 → SMAD3/SMAD4 [cytoplasm]
Where:
  SMAD3/SMAD4 = complex of SMAD4, SMAD3 {active}
Leads to: step 15

15. Transport
Reaction: SMAD3/SMAD4 [cytoplasm] → SMAD3/SMAD4 [nucleus]
Leads to: step 21, step 22

16. Transport
Reaction: NF-kappa-B {form 2} [cytoplasm] → NF-kappa-B {form 2} [nucleus]
Where:
  NF-kappa-B {form 2} = complex of p50, RELA
Leads to: step 17, inflammatory response

17. Complex assembly
Reaction: NF-kappa-B {form 2} + p300/CBP {form 1} → p300/CBP/RELA/p50
Compartment: nucleus
Where:
  p300/CBP {form 1} = complex of histone acetyltransferase (CREBBP), p300 (EP300)
  p300/CBP/RELA/p50 = complex of RELA, p300 (EP300), p50, histone acetyltransferase (CREBBP)
Leads to: step 18, step 21, step 19, step 20, step 22

18. Gene expression
Product: TNF-alpha
Activators (+): p300/CBP/RELA/p50 [nucleus]
Inhibited by: p38 (MAPK14) {active} | MAPK11 {active}
Leads to: inflammatory response

19. Gene expression
Product: IL-8 (CXCL8)
Activators (+): p300/CBP/RELA/p50 [nucleus]
Inhibited by: p38 (MAPK14) {active} | MAPK11 {active}
Leads to: inflammatory response

20. Gene expression
Product: IL-1-beta (IL1B)
Activators (+): p300/CBP/RELA/p50 [nucleus]
Inhibited by: MAPK11 {active} | p38 (MAPK14) {active}
Leads to: inflammatory response

21. Gene expression
Product: MUC5AC
Activators (+): SMAD3/SMAD4 [nucleus] | p300/CBP/RELA/p50 [nucleus]

22. Gene expression
Product: MUC2
Activators (+): SMAD3/SMAD4 [nucleus] | p300/CBP/RELA/p50 [nucleus]

Members (28): CHUK, CREBBP, CXCL8, DUSP1, EP300, IKBKB, IKBKG, IL1B, MAP2K3, MAP2K6, MAP3K7, MAP4K4, MAPK11, MAPK14, MUC2, MUC5AC, MYD88, NR3C1, RELA, SMAD3, SMAD4, TGFB1, TGFB2, TGFB3, TGFBR1, TGFBR2, TLR2, TNF

Pathway: nfkb activation by nontypeable hemophilus influenzae
BioCarta (as imported by the Pathway Interaction Database) nthipathway

Outcomes:
- protein ubiquitination: activators (+): IKKs {active}
- inflammatory response: activators (+): IL-1-beta (IL1B)
- inflammatory response: activators (+): IL-8 (CXCL8)
- inflammatory response: activators (+): TNF-alpha